chymotrypsin
KEGG ortholog K01310
Symbol: CTRB
EC: 3.4.21.1

[Pathways]
- Pancreatic secretion (map04972)
- Protein digestion and absorption (map04974)

[Functional classification]
- KEGG Orthology (KO) > Brite Hierarchies > Protein families: metabolism > Peptidases and inhibitors
- Enzymes > 3. Hydrolases > 3.4  Acting on peptide bonds (peptidases) > 3.4.21  Serine endopeptidases > 3.4.21.1  chymotrypsin
- Peptidases and inhibitors > Serine peptidases > Family S1: chymotrypsin family

[Genes in model organisms]
- Homo sapiens (human): CTRB1, CTRB2
- Mus musculus (house mouse): Ctrb1
- Drosophila melanogaster (fruit fly): CG18179, Jon74E
- Rattus norvegicus (rat): Ctrb1
- Danio rerio (zebrafish): ctrb.1, ctrb.3, 562139, ctrb.2

[References]
- Honey NK et al. Chromosomal assignments of human genes for serine proteases trypsin, chymotrypsin B, and elastase. Somat Cell Mol Genet 10:369-76 (1984) PMID:6589790
- Tomita N et al. Molecular cloning and nucleotide sequence of human pancreatic prechymotrypsinogen cDNA. Biochem Biophys Res Commun 158:569-75 (1989) PMID:2917002
